MMRN1: pathway-derived functional interactions
Reactome functional interaction network. Organism: Homo sapiens.

MMRN1 is acted on by [catalysis] FUT10, FUT11.